MNXR124003: muropeptide:proton symport

Reaction: PMF (MNXM01) [side 1] + N-acetyl-beta-D-glucosaminyl-(1->4)-1,6-anhydro-N-acetyl-beta-D-muramate (MNXM12360) [side 1] = PMF (MNXM01) [side 2] + N-acetyl-beta-D-glucosaminyl-(1->4)-1,6-anhydro-N-acetyl-beta-D-muramate (MNXM12360) [side 2]
Mass and charge balanced. Transport between compartments.
Compounds:
- PMF (MNXM01; mnx:PMF), H, charge 1, SMILES [H+]
- N-acetyl-beta-D-glucosaminyl-(1->4)-1,6-anhydro-N-acetyl-beta-D-muramate (MNXM12360; chebi:195209), C19H29N2O12, charge -1, SMILES CC(=O)N[C@H]1[C@H](O[C@H]2[C@H](O[C@H](C)C(=O)[O-])[C@@H](NC(C)=O)[C@@H]3OC[C@H]2O3)O[C@H](CO)[C@@H](O)[C@@H]1O

The same reaction in each source database:
- MetaCyc TRANS-RXN0-258 (muropeptide:proton symport): H+ [outside] + N-acetyl-beta-D-glucosamine-1,6-anhydro-N-acetyl-beta-D-muramate [outside] <=> H+ [inside] + N-acetyl-beta-D-glucosamine-1,6-anhydro-N-acetyl-beta-D-muramate [inside]
- ModelSEED rxn29123 (TRANS-RXN0-258.cp; muropeptide:proton symport): H+ [outside] + N-acetyl-beta-D-glucosamine(anhydrous)-N-acetylmuramate [outside] = H+ [inside] + N-acetyl-beta-D-glucosamine(anhydrous)-N-acetylmuramate [inside]
